compound 11s [PMID: 19433355]
Type: synthetic organic

Targets:
mGlu1 receptor [GRM1] (allosteric modulator, negative; pIC50 8.7; human; PMID 19433355)
mGlu1 receptor [Grm1] (allosteric modulator, negative; pKi 8.3; rat; PMID 19433355)